Organism: Pseudomonas aeruginosa PAO1
Location: Cytoplasmic
General function: oxidation-reduction process
Specific function: oxidoreductase activity, flavin adenine dinucleotide binding, catalytic activity, FMN binding, 2,4-dienoyl-CoA reductase (NADPH) activity

Reactions
TRANS-D2-ENOYL-COA + NADP+ => TETRADEHYDROACYL-COA + NADPH + Hydrogen ion
2-trans-4-cis-dienoyl-CoAs + NADPH => Trans-3-enoyl-CoAs + NADP+ + Hydrogen ion

Gene Ontology
Function: oxidoreductase activity; flavin adenine dinucleotide binding; catalytic activity; FMN binding; 2,4-dienoyl-CoA reductase (NADPH) activity
Process: oxidation-reduction process

Protein: 2,4-dienoyl-CoA reductase FadH2 (fadH2, PA4814)